Ortholog: type III secretion system protein
KEGG ortholog K22487
Symbol: prgJ

Pathways:
- Pathogenic Escherichia coli infection (map05130)
- Shigellosis (map05131)
- Salmonella infection (map05132)

Functional classification:
- KEGG Orthology (KO) > Brite Hierarchies > Protein families: signaling and cellular processes > Secretion system
- Secretion system > Type III secretion system > Type III secretion related proteins

Cross-references:
- TC: 3.A.6.1

References:
- Lefebre MD and Galan JE. The inner rod protein controls substrate switching and needle length in a Salmonella type III secretion system. Proc Natl Acad Sci U S A 111:817-22 (2014) doi:10.1073/pnas.1319698111
